Organism: Mus musculus
Source: MouseCyc (gene list; steps from MetaCyc)

Reaction steps:
1. citrate + coenzyme A + ATP => oxaloacetate + acetyl-CoA + phosphate + ADP (EC 2.3.3.8)

Genes (1): Acly

Pathway name: acetyl-CoA biosynthesis (from citrate)

Identifier: PWY-5172
Pathway class: Acetyl-CoA Biosynthesis
Expected taxonomic range: Vertebrata; Embryophyta
